Organism: Hamiltonella defensa subsp. Acyrthosiphon pisum (strain 5AT)

Member: Bifunctional protein GlmU, gene glmU (HDEF_0226), UniProt C4K351, EC 2.7.7.23, 2.3.1.157
  alpha-D-glucosamine 1-phosphate + acetyl-CoA = N-acetyl-alpha-D-glucosamine 1-phosphate + CoA + H(+) [RHEA:13725]
  N-acetyl-alpha-D-glucosamine 1-phosphate + UTP + H(+) = UDP-N-acetyl-alpha-D-glucosamine + diphosphate [RHEA:13509]
  Cofactors: Mg(2+)
  Location: Cytoplasm
  Function: Catalyzes the last two sequential reactions in the de novo biosynthetic pathway for UDP-N-acetylglucosamine (UDP-GlcNAc). The C-terminal domain catalyzes the transfer of acetyl group from acetyl coenzyme A to glucosamine-1-phosphate (GlcN-1-P) to produce N-acetylglucosamine-1-phosphate (GlcNAc-1-P), which is converted into UDP-GlcNAc by the transfer of uridine 5-monophosphate (from uridine 5-triphosphate), a reaction catalyzed by the N-terminal domain.
  Evidence for the pathway: by sequence model

Pathway: LPS lipid A biosynthesis (bacterial outer membrane biogenesis) in Hamiltonella defensa subsp. Acyrthosiphon pisum (strain 5AT).
